Organism: Homo sapiens

Regulation collected from pathway and interaction resources:
1. Binding partners, no direction known: EXOSC7 [HPRD, HuRI, IntAct, SPIKE; PMID 16189514, 32296183]; UBE4A [HINT, HuRI, IntAct; PMID 33961781, 32296183]

Intercellular roles and location: intracellular

Target: IP6K1
Identifier: Q92551
Protein name: Inositol hexakisphosphate kinase 1